Reaction: NADH + D-xylulose + H(+) = xylitol + NAD(+)
Mass and charge balanced.
Compounds:
- NADH (MNXM10; chebi:57945), C21H27N7O14P2, charge -2, SMILES NC(=O)C1=CN([C@@H]2O[C@H](COP(=O)([O-])OP(=O)([O-])OC[C@H]3O[C@@H](N4C=NC5=C4N=CN=C5N)[C@H](O)[C@@H]3O)[C@@H](O)[C@H]2O)C=CC1
- D-xylulose (MNXM1371292; chebi:17140), C5H10O5, charge 0, SMILES O=C(CO)[C@@H](O)[C@H](O)CO
- H(+) (MNXM1; mnx:PROTON), H, charge 1, SMILES [H+]
- xylitol (MNXM737068; chebi:17151), C5H12O5, charge 0, SMILES OC[C@@H](O)[C@H](O)[C@@H](O)CO
- NAD(+) (MNXM8; chebi:57540), C21H26N7O14P2, charge -1, SMILES NC(=O)C1=CC=C[N+]([C@@H]2O[C@H](COP(=O)([O-])OP(=O)([O-])OC[C@H]3O[C@@H](N4C=NC5=C4N=CN=C5N)[C@H](O)[C@@H]3O)[C@@H](O)[C@H]2O)=C1

The same reaction in each source database:
- BiGG: H+ + Nicotinamide adenine dinucleotide - reduced + D-Xylulose = Nicotinamide adenine dinucleotide + Xylitol C5H12O5
- MetaCyc: xylitol + NAD+ <=> D-xylulose + NADH + H+
- Rhea: xylitol + NAD(+) = D-xylulose + NADH + H(+)
- SABIO-RK: NAD+ + Xylitol = NADH + H+ + D-Xylulose
- VMH: Nicotinamide adenine dinucleotide + xylitol => h + Nicotinamide adenine dinucleotide - reduced + D-xylulose

Names: Xylitol dehydrogenase D xyulose forming; L-iditol 2-dehydrogenase; D-xylulose reductase
EC numbers: 1.1.1.14 (L-iditol 2-dehydrogenase); 1.1.1.9 (D-xylulose reductase)
Source identifiers: BiGG XYLTD_D, MetaCyc D-XYLULOSE-REDUCTASE-RXN, Rhea 20433, SABIO-RK 1954, VMH XYLTD_Dr
MetaNetX MNXR197796
